Ligand: TMIGD2
Organism: Homo sapiens
Protein name: Transmembrane and immunoglobulin domain-containing protein 2

Receptors in cell-cell communication lists:
- HHLA2 (HERV-H LTR-associating protein 2): listed by Cellinker (via LIANA); most lists have ligand and receptor the other way round